Text mining of the figure suggests these Homo sapiens genes: ACE2, TNF, CCL2, TMPRSS2, ST2

Caption: Schematic representation of molecular pathways underlying the severe acute respiratory syndrome coronavirus 2 (SARS‐CoV‐2) cellular invasion and injury. SARS‐CoV‐2 invasion is mediated by the S protein binding to its ligand angiotensin‐converting enzyme 2 (ACE2), which is primed by type II transmembrane serine proteases (TMPRSS2) through cleaving S protein into S1 and S2 subunits to facilitate the exposure of receptor‐binding domain (RBD) on S1 subunit. The binding of RBD to ACE2 is followed by receptor‐mediated endocytosis. Activation of the renin–angiotensin system, up‐regulation of the tumour necrosis factor (TNF)‐α pathway and the Ras pathway following ACE2 attachment can injure cells/tissues that highly express ACE2. *These mechanisms are speculated based on SARS‐CoV studies and the similarity of two viruses. AP‐1, activator protein 1; CCL2, C‐C motif chemokine ligand 2; ERK, extracellular signal‐regulated kinase; TACE, tumour necrosis factor‐α‐converting enzyme.
Paper: Pathogenesis and management of myocardial injury in coronavirus disease 2019. Zhi‐Yao Wei, et al. Eur J Heart Fail. 2020 Nov;22(11):1994-2006. PMC7405025, F2
Pathway figure: Pathogenesis and management of myocardial injury in coronavirus disease 2019
